A KEGG ortholog group

[Functional classification]
* KEGG Orthology (KO) > Brite Hierarchies > Protein families: signaling and cellular processes > Transporters
* Transporters > ABC transporters, prokaryotic type > ABC-2 type and other transporters > Gliding motility-associated transporter

Name of this ortholog: gliding motility-associated transport system ATP-binding protein
KEGG ortholog K25152
Symbol: gldA

[Genes in model organisms]
* Pseudomonas aeruginosa PAO1: PA3672, PA4037
* Synechocystis sp. PCC 6803: sll0489

[Cross-references]
* COG: COG1131
* TC: 3.A.1.132

[References]
* Agarwal S et al. Cloning and characterization of the Flavobacterium johnsoniae (Cytophaga johnsonae) gliding motility gene, gldA. Proc Natl Acad Sci U S A 94:12139-44 (1997) PMID:9342376
